# Deleted entry
EC 2.1.1.194
Class: Transferases > Transferring one-carbon groups > Methyltransferases

Comment
  Deleted entry: 23S rRNA (adenine2503-C2,C8)-dimethyltransferase. A mixture of EC 2.1.1.192 (23S rRNA (adenine2503-C2)-methyltransferase) and EC 2.1.1.224 (23S rRNA (adenine2503-C8)-methyltransferase)

History
  EC 2.1.1.194 created 2010, deleted 2011
